Organism: Homo sapiens
Source: CollecTRI2
Regulator class: candidate transcription cofactor
Content: signed links from curated resources and from text mining of abstracts (ExTRI2); counts in brackets are statements of an increase or a decrease

Activated targets (6):
- IFNG (interferon gamma): ExTRI2; PMID 25374064
- IL2 (interleukin 2): ExTRI2; PMID 25374064
- IL4 (interleukin 4): ExTRI2; PMID 11231453
- IL6 (interleukin 6): ExTRI2; PMID 14697966
- NOS2 (nitric oxide synthase 2): ExTRI2; PMID 11231453
- SCN10A (sodium voltage-gated channel alpha subunit 10): ExTRI2; PMID 35682672

Repressed targets (7):
- CASS4 (Cas scaffold protein family member 4): ExTRI2; PMID 26514828
- CRISP3 (cysteine rich secretory protein 3): ExTRI2; PMID 25597429
- HIF1A (hypoxia inducible factor 1 subunit alpha): ExTRI2; PMID 25597429
- HNRNPD (heterogeneous nuclear ribonucleoprotein D): ExTRI2; PMID 25597429
- IL10 (interleukin 10): ExTRI2; PMID 25374064
- PCNA (proliferating cell nuclear antigen): ExTRI2; PMID 25597429
- VEGFA (vascular endothelial growth factor A): ExTRI2; PMID 25597429

Targets with no sign in the literature, given a positive sign by the database's default rules (4):
- XRCC5 (X-ray repair cross complementing 5): ExTRI2; PMID 8291019
- PHOX2B (paired like homeobox 2B): ExTRI2; PMID 36815592
- CXCR2 (C-X-C motif chemokine receptor 2): ExTRI2; PMID 7698752
- CDK7 (cyclin dependent kinase 7): ExTRI2; PMID 22081606

Regulator: TNP1 (transition protein 1)
